MNXR144124: reaction in the MetaNetX namespace

Reaction: UDP (MNXM1102128) + H(+) (MNXM1) + vitexin (MNXM732941) = UDP-alpha-D-glucose (MNXM1364019) + apigenin (MNXM879)
Mass and charge balanced.
Compounds:
- UDP (MNXM1102128; chebi:58223), C9H11N2O12P2, charge -3, SMILES O=C1C=CN([C@@H]2O[C@H](COP(=O)([O-])OP(=O)([O-])[O-])[C@@H](O)[C@H]2O)C(=O)N1
- H(+) (MNXM1; mnx:PROTON), H, charge 1, SMILES [H+]
- vitexin (MNXM732941; chebi:57963), C21H19O10, charge -1, SMILES O=C1C=C(C2=CC=C(O)C=C2)OC2=C1C(O)=CC([O-])=C2[C@@H]1O[C@H](CO)[C@@H](O)[C@H](O)[C@H]1O
- UDP-alpha-D-glucose (MNXM1364019; chebi:58885), C15H22N2O17P2, charge -2, SMILES O=C1C=CN([C@@H]2O[C@H](COP(=O)([O-])OP(=O)([O-])O[C@H]3O[C@H](CO)[C@@H](O)[C@H](O)[C@H]3O)[C@@H](O)[C@H]2O)C(=O)N1
- apigenin (MNXM879; chebi:58470), C15H9O5, charge -1, SMILES O=C1C=C(C2=CC=C(O)C=C2)OC2=C1C(O)=CC([O-])=C2
EC numbers: 2.4.1

The same reaction in each source database:
- MetaCyc RXN-9704: UDP-alpha-D-glucose + apigenin => vitexin + UDP + H+
- ModelSEED rxn47531: UDP-glucose + Apigenin = UDP + Vitexin
